Data on one enzyme class from the literature (BRENDA) (part 27 of 27)
Reaction: Hydrolysis of terminal, non-reducing (1->4)-linked alpha-D-glucose residues with release of D-glucose

Organism:
- Apis florea A5JVZ2 dwarf honeybee [Chanchao 2007]
- Microbacterium soli sp. nov. [Srinivasan 2010]

pH Optimum:
- 4 assay at; Homo sapiens [Flanagan 2009]
- 5 assay at; Apis florea [Chanchao 2007]

Enzyme: EC 3.2.1.20: alpha-glucosidase.
Names used:
- alpha-glucosidase I; Rattus norvegicus, Apis cerana japonica, Candida albicans [Hakamata 2005, Wongchawalit 2006, Frade-Perez 2010]
- alpha-glucosidase II; Rattus norvegicus, Panicum miliaceum, Apis cerana indica [Hakamata 2005, Yamasaki 2005, Kaewmuangmoon 2013]
- alpha-glucosidase III; Apis mellifera, Apis florea [Nishimoto 2001, Chanchao 2007]
- alpha-glucosidase MAL12; Saccharomyces cerevisiae [Sun 2018]
- alpha-glucosidase MAL32; Saccharomyces cerevisiae [Sun 2018]
- alpha-glucosidase Microbacterium soli sp. nov. [Srinivasan 2010]
- alpha-glucosidase type I; Saccharomyces cerevisiae [Yang 2016]
- alpha-glucosidase type IV; Geobacillus stearothermophilus [Lam 2008, Lee 2008]
- alpha-glucoside glucohydrolase; Apis cerana japonica [Wongchawalit 2006]
- alpha-glucoside hydrolase; Saccharomyces cerevisiae [Luo 2016]
- alpha-transglucosidase; Geobacillus stearothermophilus [Chen 2018]
- alphaGluFa; Ferroplasma acidiphilum [Ferrer 2005, Golyshina 2006]
- Amy112; Alkalihalophilus pseudofirmus [Wang 2017b]
- CHEI; Erwinia rhapontici [Hall 2009]
- CWH41; Candida albicans [Frade-Perez 2010]
- exo-alpha-l, 4-glucosidase; Alkalihalophilus pseudofirmus [Wang 2017b]
- exo-alpha-l,4-glucosidase; Alkalihalophilus pseudofirmus [Wang 2017b]
- GAA; Homo sapiens [Yoshimizu 2008, McVie-Wylie 2008, Motabar 2009, Flanagan 2009, Schneider 2016]
- GH13 alpha-glucosidase; Geobacillus sp. HTA-462 [Shirai 2008]
- GluA; Caldanaerobacter subterraneus subsp. tengcongensis [Zhou 2010]
- glucoamylase; Cyberlindnera fabianii [Kato 2011]
- GlyFa1; Ferroplasma acidiphilum [Golyshina 2006]
- GlyFa2; Ferroplasma acidiphilum [Golyshina 2006]
- GSJ; Geobacillus sp. HTA-462 [Shirai 2008]
- HBG III; Apis mellifera [Nishimoto 2001]
- HBGase I; Apis mellifera [Hakamata 2005]
- HBGase II; Apis mellifera, Apis cerana indica [Hakamata 2005, Kaewmuangmoon 2013]
- HBGase III; Apis mellifera [Hakamata 2005]
- high pI alpha-glucosidase; Hordeum vulgare [Naested 2006]
- intestinal alpha-glucosidase; Rattus norvegicus [Kim 2008]
- intestinal maltase; Rattus norvegicus [Kim 2008]
- JHGase I; Apis cerana japonica [Wongchawalit 2006]
- MAL12; Saccharomyces cerevisiae [Ferreira 2010, Sun 2018]
- MAL2; Solanum tuberosum [Taylor 2001]
- MAL32; Saccharomyces cerevisiae [Sun 2018]
- MalA; Saccharolobus solfataricus, Sulfolobus acidocaldarius [Ernst 2005, Ernst 2006, Rolfsmeier 1998, Haseltine 1999a, Haseltine 1999b, Choi 2013]
- MalH; Haloquadratum walsbyi [Cuebas-Irizarry 2017]
- maltase; Saccharomyces cerevisiae, Rattus norvegicus, Apis cerana japonica, Saccharolobus solfataricus, Mus musculus [Yamamoto 2004, Tanabe 2007, Hari Babu 2008, Wongchawalit 2006, Rolfsmeier 1998, Quezada-Calvillo 2007a, Yoshida 2008, Ferreira 2010]
- maltase glucoamylase; Homo sapiens [Eskandari 2011]
- maltase-glucoamylase; Camelus dromedarius, Homo sapiens, Mus musculus [Mohamed 2007, Zhang 2006, Sim 2008, Quezada-Calvillo 2007a, Quezada-Calvillo 2007b, Jones 2011, Roy 2014]
- maltodextrin glucosidase; Escherichia coli [Paul 2008]
- MalZ; Escherichia coli [Paul 2008]
- MGAM; Homo sapiens, Mus musculus [Sim 2008, Quezada-Calvillo 2007a, Quezada-Calvillo 2007b, Jones 2011, Eskandari 2011]
- myozyme; Homo sapiens [McVie-Wylie 2008]
- NAG; Mus musculus, Homo sapiens [Martini 2007, Li 2019]
- neutral alpha-glucosidase; Homo sapiens, Mus musculus, Caenorhabditis elegans [Zhang 2006, Martini 2007, Sikora 2010, Li 2019]
- PalH; Erwinia rhapontici [Hall 2009]
- Pars_2044; Pyrobaculum arsenaticum [Jung 2016]
- phospho-alpha-glucosidase; Erwinia rhapontici [Hall 2009]
- R-glucosidase; Saccharomyces cerevisiae [Yang 2016]
- recombinant human GAA; Homo sapiens [McVie-Wylie 2008]
- rhGAA; Homo sapiens [McVie-Wylie 2008]
- Saci1160 (locus name); Sulfolobus acidocaldarius [Choi 2013]
- st2525; Sulfurisphaera tokodaii [Park 2013]
- Ta0298; Thermoplasma acidophilum [Park 2014, Seo 2011, Hwang 2012]
- TcaAG; Thermus caldophilus [Nashiru 2001]
- TtGluA; Caldanaerobacter subterraneus subsp. tengcongensis MB4 [Zhou 2009]

References:
[Nishimoto 2001] Nishimoto, M.; Kubota, M.; Tsuji, M.; Mori, H.; Kimura, A.; Matsui, H.; Chiba, S. Purification and substrate specificity of honeybee, Apis mellifera L., alpha-glucosidase III (2001), Biosci. Biotechnol. Biochem., 65, 1610-1616.
[Nashiru 2001] Nashiru, O.; Koh, S.; Lee, S.Y.; Lee, D.S. Novel alpha-glucosidase from extreme thermophile Thermus caldophilus GK24 (2001), J. Biochem. Mol. Biol., 34, 347-354.
[Taylor 2001] Taylor, M.A.; Ross, H.A.; McRae, D.; Wright, F.; Viola, R.; Davies, H.V. Copy-DNA cloning and characterisation of a potato alpha-glucosidase: expression in Escherichia coli and effects of down-regulation in transgenic potato (2001), Planta, 213, 258-264.
[Ernst 2005] Ernst, H.A.; Willemoes, M.; Lo Leggio, L.; Leonard, G.; Blum, P.; Larsen, S. Characterization of different crystal forms of the alpha-glucosidase MalA from Sulfolobus solfataricus (2005), Acta Crystallogr. Sect. F, 61, 1039-1042.
[Hakamata 2005] Hakamata, W.; Muroi, M.; Kadokura, K.; Nishio, T.; Oku, T.; Kimura, A.; Chiba, S.; Takatsuki, A. Aglycon specificity profiling of alpha-glucosidases using synthetic probes (2005), Bioorg. Med. Chem. Lett., 15, 1489-1492.
[Yamamoto 2004] Yamamoto, K.; Nakayama, A.; Yamamoto, Y.; Tabata, S. Val216 decides the substrate specificity of alpha-glucosidase in Saccharomyces cerevisiae (2004), Eur. J. Biochem., 271, 3414-3420.
[Ernst 2006] Ernst, H.A.; Lo Leggio, L.; Willemoes, M.; Leonard, G.; Blum, P.; Larsen, S. Structure of the Sulfolobus solfataricus alpha-glucosidase: implications for domain conservation and substrate recognition in GH31 (2006), J. Mol. Biol., 358, 1106-1124.
[Yamasaki 2005] Yamasaki, Y.; Fujimoto, M.; Kariya, J.; Konno, H. Purification and characterization of an alpha-glucosidase from germinating millet seeds (2005), Phytochemistry, 66, 851-857.
[Naested 2006] Naested, H.; Kramhoft, B.; Lok, F.; Bojsen, K.; Yu, S.; Svensson, B. Production of enzymatically active recombinant full-length barley high pI alpha-glucosidase of glycoside family 31 by high cell-density fermentation of Pichia pastoris and affinity purification (2006), Protein Expr. Purif., 46, 56-63.
[Tanabe 2007] Tanabe, G.; Yoshikai, K.; Hatanaka, T.; Yamamoto, M.; Shao, Y.; Minematsu, T.; Muraoka, O.; Wang, T.; Matsuda, H.; Yoshikawa, M. Biological evaluation of de-O-sulfonated analogs of salacinol, the role of sulfate anion in the side chain on the alpha-glucosidase inhibitory activity (2007), Bioorg. Med. Chem., 15, 3926-3937.
[Hari Babu 2008] Hari Babu, T.; Rama Subba Rao, V.; Tiwari, A.K.; Suresh Babu, K.; Srinivas, P.V.; Ali, A.Z.; Madhusudana Rao, J. Synthesis and biological evaluation of novel 8-aminomethylated oroxylin A analogues as alpha-glucosidase inhibitors (2008), Bioorg. Med. Chem. Lett., 18, 1659-1662.
[Wongchawalit 2006] Wongchawalit, J.; Yamamoto, T.; Nakai, H.; Kim, Y.M.; Sato, N.; Nishimoto, M.; Okuyama, M.; Mori, H.; Saji, O.; Chanchao, C.; Wongsiri, S.; Surarit, R.; Svasti, J.; Chiba, S.; Kimura, A. Purification and characterization of alpha-glucosidase I from Japanese honeybee (Apis cerana japonica) and molecular cloning of its cDNA (2006), Biosci. Biotechnol. Biochem., 70, 2889-2898.
[Mohamed 2007] Mohamed, S.A.; Fahmy, A.S.; Salah, H.A. Disaccharidase activities in camel small intestine: Biochemical investigations of maltase-glucoamylase activity (2007), Comp. Biochem. Physiol. B, 146B, 124-130.
[Zhang 2006] Zhang, H.; Kallwass, H.; Young, S.P.; Carr, C.; Dai, J.; Kishnani, P.S.; Millington, D.S.; Keutzer, J.; Chen, Y.T.; Bali, D. Comparison of maltose and acarbose as inhibitors of maltase-glucoamylase activity in assaying acid alpha-glucosidase activity in dried blood spots for the diagnosis of infantile Pompe disease (2006), Genet. Med., 8, 302-306.
[Chanchao 2007] Chanchao, C.; Padoongsupalai, R.; Sangvanich, P. Expression and characterization of alpha-glucosidase III in the dwarf honeybee, Apis florea (Hymenoptera: Apoidea: Apidae) (2007), Insect Sci., 14, 283-293.
[Rolfsmeier 1998] Rolfsmeier, M.; Haseltine, C.; Bini, E.; Clark, A.; Blum, P. Molecular characterization of the alpha-glucosidase gene (malA) from the hyperthermophilic archaeon Sulfolobus solfataricus (1998), J. Bacteriol., 180, 1287-1295.
[Sim 2008] Sim, L.; Quezada-Calvillo, R.; Sterchi, E.E.; Nichols, B.L.; Rose, D.R. Human intestinal maltase-glucoamylase: crystal structure of the N-terminal catalytic subunit and basis of inhibition and substrate specificity (2008), J. Mol. Biol., 375, 782-792.
[Quezada-Calvillo 2007a] Quezada-Calvillo, R.; Robayo-Torres, C.C.; Opekun, A.R.; Sen, P.; Ao, Z.; Hamaker, B.R.; Quaroni, A.; Brayer, G.D.; Wattler, S.; Nehls, M.C.; Sterchi, E.E.; Nichols, B.L. Contribution of mucosal maltase-glucoamylase activities to mouse small intestinal starch alpha-glucogenesis (2007), J. Nutr., 137, 1725-1733.
[Quezada-Calvillo 2007b] Quezada-Calvillo, R.; Robayo-Torres, C.C.; Ao, Z.; Hamaker, B.R.; Quaroni, A.; Brayer, G.D.; Sterchi, E.E.; Baker, S.S.; Nichols, B.L. Luminal substrate 'brake' on mucosal maltase-glucoamylase activity regulates total rate of starch digestion to glucose (2007), J. Pediatr. Gastroenterol. Nutr., 45, 32-43.
[Lam 2008] Lam, S.H.; Chen, J.M.; Kang, C.J.; Chen, C.H.; Lee, S.S. alpha-Glucosidase inhibitors from the seeds of Syagrus romanzoffiana (2008), Phytochemistry, 69, 1173-1178.
[Martini 2007] Martini, A.C.; Molina, R.I.; Vincenti, L.M.; Santillan, M.E.; Stutz, G.; Ruiz, R.D.; Fiol de Cuneo, M. Neutral alpha-glucosidase activity in mouse: a marker of epididymal function? (2007), Reprod. Fertil. Dev., 19, 563-568.
[Yoshimizu 2008] Yoshimizu, M.; Tajima, Y.; Matsuzawa, F.; Aikawa, S.; Iwamoto, K.; Kobayashi, T.; Edmunds, T.; Fujishima, K.; Tsuji, D.; Itoh, K.; Ikekita, M.; Kawashima, I.; Sugawara, K.; Ohyanagi, N.; Suzuki, T.; Togawa, T.; Ohno, K.; Sakuraba, H. Binding parameters and thermodynamics of the interaction of imino sugars with a recombinant human acid alpha-glucosidase (alglucosidase alfa): insight into the complex formation mechanism (2008), Clin. Chim. Acta, 391, 68-73.
[Yoshida 2008] Yoshida, K.; Hishida, A.; Iida, O.; Hosokawa, K.; Kawabata, J. Flavonol caffeoylglycosides as alpha-glucosidase inhibitors from Spiraea cantoniensis flower (2008), J. Agric. Food Chem., 56, 4367-4371.
[McVie-Wylie 2008] McVie-Wylie, A.J.; Lee, K.L.; Qiu, H.; Jin, X.; Do, H.; Gotschall, R.; Thurberg, B.L.; Rogers, C.; Raben, N.; OCallaghan, M.; Canfield, W.; Andrews, L.; McPherson, J.M.; Mattaliano, R.J. Biochemical and pharmacological characterization of different recombinant acid alpha-glucosidase preparations evaluated for the treatment of Pompe disease (2008), Mol. Genet. Metab., 94, 448-455.
[Lee 2008] Lee, S.S.; Lin, H.C.; Chen, C.K. Acylated flavonol monorhamnosides, alpha-glucosidase inhibitors, from Machilus philippinensis (2008), Phytochemistry, 69, 2347-2353.
[Kim 2008] Kim, K.Y.; Nam, K.A.; Kurihara, H.; Kim, S.M. Potent alpha-glucosidase inhibitors purified from the red alga Grateloupia elliptica (2008), Phytochemistry, 69, 2820-2825.
[Shirai 2008] Shirai, T.; Hung, V.S.; Morinaka, K.; Kobayashi, T.; Ito, S. Crystal structure of GH13 alpha-glucosidase GSJ from one of the deepest sea bacteria (2008), Proteins, 73, 126-133.
[Paul 2008] Paul, S.; Chaudhuri, T. K. Chaperone mediated solubilization of 69-kDa recombinant maltodextrin glucosidase in Escherichia coli (2008), J. Appl. Microbiol., 104, 35-41.
[Frade-Perez 2010] Frade-Perez, M.D.; Hernandez-Cervantes, A.; Flores-Carreon, A.; Mora-Montes, H.M. Biochemical characterization of Candida albicans alpha-glucosidase I heterologously expressed in Escherichia coli (2010), Antonie van Leeuwenhoek, 98, 291-298.
[Hall 2009] Hall, B.G.; Pikis, A.; Thompson, J. Evolution and biochemistry of family 4 glycosidases: implications for assigning enzyme function in sequence annotations (2009), Mol. Biol. Evol., 26, 2487-2497.
[Motabar 2009] Motabar, O.; Shi, Z.D.; Goldin, E.; Liu, K.; Southall, N.; Sidransky, E.; Austin, C.P.; Griffiths, G.L.; Zheng, W. A new resorufin-based alpha-glucosidase assay for high-throughput screening (2009), Anal. Biochem., 390, 79-84.
[Flanagan 2009] Flanagan, J.J.; Rossi, B.; Tang, K.; Wu, X.; Mascioli, K.; Donaudy, F.; Tuzzi, M.R.; Fontana, F.; Cubellis, M.V.; Porto, C.; Benjamin, E.; Lockhart, D.J.; Valenzano, K.J.; Andria, G.; Parenti, G.; Do, H.V. The pharmacological chaperone 1-deoxynojirimycin increases the activity and lysosomal trafficking of multiple mutant forms of acid alpha-glucosidase (2009), Hum. Mutat., 30, 1683-1692.
[Srinivasan 2010] Srinivasan, S.; Kim, M.K.; Sathiyaraj, G.; Kim, Y.J.; Jung, S.K.; In, J.G.; Yang, D.C. Microbacterium soli sp. nov., an alpha-glucosidase-producing bacterium isolated from soil of a ginseng field (2010), Int. J. Syst. Evol. Microbiol., 60, 478-483.
[Zhou 2009] Zhou, C.; Xue, Y.; Zhang, Y.; Zeng, Y.; Ma, Y. Recombinant expression and characterization of Thermoanaerobacter tengcongensis thermostable alpha-glucosidase with regioselectivity for high yield isomaltooligosaccharides synthesis (2009), J. Microbiol. Biotechnol., 19, 1547-1556.
[Sikora 2010] Sikora, J.; Urinovská, J.; Majer, F.; Poupetová, H.; Hlavatá, J.; Kostrouchová, M.; Ledvinová, J.; Hrebícek, M. Bioinformatic and biochemical studies point to AAGR-1 as the ortholog of human acid alpha-glucosidase in Caenorhabditis elegans (2010), Mol. Cell. Biochem., 341, 51-63.
[Jones 2011] Jones, K.; Sim, L.; Mohan, S.; Kumarasamy, J.; Liu, H.; Avery, S.; Naim, H.Y.; Quezada-Calvillo, R.; Nichols, B.L.; Pinto, B.M.; Rose, D.R. Mapping the intestinal alpha-glucogenic enzyme specificities of starch digesting maltase-glucoamylase and sucrase-isomaltase (2011), Bioorg. Med. Chem., 19, 3929-3934.
[Kato 2011] Kato, M.; Kitajima, T.; Iefuji, H. Isolation and characterization of glucoamylase from a wastewater treatment yeast Hansenula fabianii J640, and construction of expression vector (2011), Appl. Microbiol. Biotechnol., 90, 981-987.
[Eskandari 2011] Eskandari, R.; Jones, K.; Rose, D.R.; Pinto, B.M. Selectivity of 3-O-methylponkoranol for inhibition of N- and C-terminal maltase glucoamylase and sucrase isomaltase, potential therapeutics for digestive disorders or their sequelae (2011), Bioorg. Med. Chem. Lett., 21, 6491-6494.
[Zhou 2010] Zhou, C.; Xue, Y.; Ma, Y. Enhancing the thermostability of alpha-glucosidase from Thermoanaerobacter tengcongensis MB4 by single proline substitution (2010), J. Biosci. Bioeng., 110, 12-17.
[Ferreira 2010] Ferreira, S.B.; Sodero, A.C.; Cardoso, M.F.; Lima, E.S.; Kaiser, C.R.; Silva, F.P.; Ferreira, V.F. Synthesis, biological activity, and molecular modeling studies of 1H-1,2,3-triazole derivatives of carbohydrates as alpha-glucosidases inhibitors (2010), J. Med. Chem., 53, 2364-2375.
[Haseltine 1999a] Haseltine, C.; Montalvo-Rodriguez, R.; Carl, A.; Bini, E.; Blum, P. Extragenic pleiotropic mutations that repress glycosyl hydrolase expression in the hyperthermophilic archaeon Sulfolobus solfataricus (1999), Genetics, 152, 1353-1361.
[Park 2013] Park, J.E.; Park, S.H.; Woo, J.Y.; Hwang, H.S.; Cha, J.; Lee, H. Enzymatic properties of a thermostable alpha-glucosidase from acidothermophilic crenarchaeon Sulfolobus tokodaii strain 7 (2013), J. Microbiol. Biotechnol., 23, 56-63.
[Haseltine 1999b] Haseltine, C.; Montalvo-Rodriguez, R.; Bini, E.; Carl, A.; Blum, P. Coordinate transcriptional control in the hyperthermophilic archaeon Sulfolobus solfataricus (1999), J. Bacteriol., 181, 3920-3927.
[Choi 2013] Choi, K.H.; Hwang, S.; Cha, J. Identification and characterization of MalA in the maltose/maltodextrin operon of Sulfolobus acidocaldarius DSM639 (2013), J. Bacteriol., 195, 1789-1799.
[Roy 2014] Roy, D.; Kumar, V.; Acharya, K.K.; Thirumurugan, K. Probing the binding of Syzygium-derived alpha-glucosidase inhibitors with N- and C-terminal human maltase glucoamylase by docking and molecular dynamics simulation (2014), Appl. Biochem. Biotechnol., 172, 102-114.
[Ferrer 2005] Ferrer, M.; Golyshina, O.V.; Plou, F.J.; Timmis, K.N.; Golyshin, P.N. A novel alpha-glucosidase from the acidophilic archaeon Ferroplasma acidiphilum strain Y with high transglycosylation activity and an unusual catalytic nucleophile (2005), Biochem. J., 391, 269-276.
[Golyshina 2006] Golyshina, O.V.; Golyshin, P.N.; Timmis, K.N.; Ferrer, M. The 'pH optimum anomaly' of intracellular enzymes of Ferroplasma acidiphilum (2006), Environ. Microbiol., 8, 416-425.
[Kaewmuangmoon 2013] Kaewmuangmoon, J.; Kilaso, M.; Leartsakulpanich, U.; Kimura, K.; Kimura, A.; Chanchao, C. Expression of a secretory alpha-glucosidase II from Apis cerana indica in Pichia pastoris and its characterization (2013), BMC Biotechnol., 13, 16.
[Park 2014] Park, I.; Lee, H.; Cha, J. Glycoconjugates synthesized via transglycosylation by a thermostable alpha-glucosidase from Thermoplasma acidophilum and its glycosynthase mutant (2014), Biotechnol. Lett., 36, 789-796 .
[Seo 2011] Seo, S.; Choi, K.; Hwang, S.; Kim, J.; Park, C.; Rho, J.; Cha, J. Characterization of the catalytic and kinetic properties of a thermostable Thermoplasma acidophilum alpha-glucosidase and its transglucosylation reaction with arbutin (2011), J. Mol. Catal. B, 72, 305-312 .
[Hwang 2012] Hwang, S.; Seo, S.; Park, I.; Choi, K.; Kim, D.; Cha, J. Improvement of transglycosylation efficiency using a glycosynthase mutant derived from Thermoplasma acidophilum alpha-glucosidase (2012), Korean J. Microbiol. Biotechnol., 40, 104-110 .
[Yang 2016] Yang, H.; Chan, A.L.; LaVallo, V.; Cheng, Q. Quantitation of alpha-glucosidase activity using fluorinated carbohydrate array and MALDI-TOF-MS (2016), ACS Appl. Mater. Interfaces, 8, 2872-2878 .
[Li 2019] Li, J.P.; Zhang, X.Z.; Wu, J.G.; Liang, Z.Y.; Tian, Y.H.; Chen, C.; Tang, Y.G.; Zhang, F.B. Seminal plasma neutral alpha-glucosidase activity as an early predictor of patency and natural pregnancy after microsurgical vasoepididymostomy (2019), Andrologia, 2019, e13235 .
[Jung 2016] Jung, J.H.; Seo, D.H.; Holden, J.F.; Kim, H.S.; Baik, M.Y.; Park, C.S. Broad substrate specificity of a hyperthermophilic alpha-glucosidase from Pyrobaculum arsenaticum (2016), Food Sci. Biotechnol., 25, 1665-1669 .
[Wang 2017b] Wang, S.; Wang, Q.; Zhou, Y.; Lu, Z.; Zhang, G.; Ma, Y. A new GH13 alpha-glucosidase from alkaliphilic Bacillus pseudofirmus 703 with both exo-alpha-1, 4-glucosidase and oligo-1, 6-glucosidase activities toward amylopectin (2017), Int. J. Biol. Macromol., 101, 973-982 .
[Sun 2018] Sun, H.; Song, W.; Zhang, L.; Yang, X.; Zhu, Z.; Ma, R.; Wang, D. Structural characterization and inhibition on alpha-glucosidase of a novel oligosaccharide from barley malt (2018), J. Cereal Sci., 82, 82-93 .
[Schneider 2016] Schneider, J.L.; Balu-Iyer, S.V. Phosphatidylserine converts immunogenic recombinant human acid alpha-glucosidase to a tolerogenic form in a mouse model of Pompe disease (2016), J. Pharm. Sci., 105, 3097-3104 .
[Cuebas-Irizarry 2017] Cuebas-Irizarry, M.F.; Irizarry-Caro, R.A.; Lopez-Morales, C.; Badillo-Rivera, K.M.; Rodriguez-Minguela, C.M.; Montalvo-Rodriguez, R. Cloning and molecular characterization of an alpha-glucosidase (MalH) from the halophilic archaeon Haloquadratum walsbyi (2017), Life, 7, E46 .
[Chen 2018] Chen, P.; Xu, R.; Wang, J.; Wu, Z.; Yan, L.; Zhao, W.; Liu, Y.; Ma, W.; Shi, X.; Li, H. Starch biotransformation into isomaltooligosaccharides using thermostable alpha-glucosidase from Geobacillus stearothermophilus (2018), PeerJ, 6, e5086 .
[Luo 2016] Luo, T.; Lee, J.; Lue, Z.R.; Mu, H.; Yue, L.M.; Park, Y.D.; Ye, Z.M. Effect of cadmium ion on alpha-glucosidase An inhibition kinetics and molecular dynamics simulation integration study (2016), Protein J., 35, 218-224 .